Members of one enzyme class:

- With NAD(+) or NADP(+) as acceptor
- With oxygen as acceptor
- With a disulfide as acceptor
- With a quinone or similar compound as acceptor
- With an iron-sulfur protein as acceptor
- With a flavin as acceptor
- With other, known, acceptors
- With other acceptors

These make up enzyme class EC 1.5.-.-: Oxidoreductases > Acting on the CH-NH group of donors.
